Reaction: UTP + alpha-D-Xylose 1-phosphate <-> Diphosphate + UDP-D-xylose (SABIO-RK)

Pisum sativum: UTP-monosaccharide-1-phosphate uridylyltransferase (EC 2.7.7.64), USP (Q5W915). Source: UDP-sugar pyrophosphorylase with broad substrate specificity toward various monosaccharide 1-phosphates from pea sprouts (PMID 15326166).
  UTP + alpha-D-Xylose 1-phosphate => UDP-D-xylose + Diphosphate; tissue sprout; rate law Michaelis-Menten; pH 7, 35 °C; concentration(alpha-D-Xylose 1-phosphate) 0.0002 to 0.0028 M, Km(alpha-D-Xylose 1-phosphate) 0.00198 M, concentration(UTP) 0.001 M, Vmax 0.0008167 mol s^-1 g^-1